# 3-Methoxyestra-1,3,5(10)-triene-16,17-dione 16-oxime
KEGG compound C15078
Also called: 3-Methoxyestra-1,3,5(10)-trien-16-oximino-17-one

## Properties
  Formula: C19H23NO3
  Exact mass: 313.1678
  Mol weight: 313.3908

## Cross-references
  CAS: 40822-17-1
  PubChem: 17396075
  ChEBI: 79597
  NIKKAJI: J1.019.838K
